Pathway figure: Emerging evidence on the role of the Hippo/YAP pathway in liver physiology and cancer
Paper: Emerging evidence on the role of the Hippo/YAP pathway in liver physiology and cancer. Dean Yimlamai, et al. J Hepatol. ;63(6):1491-1501. PMC4654680, F4
Text mining of the figure suggests these Homo sapiens genes: NF2, MST1, CTNNB1, LATS1, LATS2

Caption: Colored shapes represent the known effectors of the Hippo pathway that, when knocked out or overexpressed, are associated with the development of the indicated form of cancer. References to the papers are indicated.
